Hpcal1: innate immunity interactions
Curated in InnateDB. Organism: Mus musculus.

Hpcal1 interacts with Tal1 (physical association; Hpcal1 dna). chromatin immunoprecipitation assay, hematopoietic progenitor cell, hematopoietic cell line, PMID 19346495